Possible Homo sapiens genes, matched automatically to the figure's text: NPS, CD44, CGAS, GSDME, IRF3, TAM

Caption: The synthesized TPAQu-Pt@HA NPs enhance chemo-immunotherapy against ovarian cancer through multiple integrated mechanisms. First, they induce nuclear and mitochondrial DNA damage, leading to cytoplasmic dsDNA leakage and effective activation of the cGAS–STING pathway. Second, the aggregation-induced emission (AIE) effect enhances reactive oxygen species (ROS) generation, causing mitochondrial dysfunction and promoting gasdermin E (GSDME)-N terminal pore formation, which ultimately triggers pyroptosis. Third, photothermal therapy (PTT) further aggravates mitochondrial damage and intensifies pyroptosis, thereby amplifying cGAS–STING pathway activation and boosting the downstream anti-tumor immune response
Paper: Leveraging the crosstalk between cGAS-STING and pyroptosis by nanomedicine to enhance antitumor immunity. Yumin Wang, et al. J Nanobiotechnology. 2026;24(NA). PMC13227771, F3
Pathway figure: Synthesized TPAQu-Pt@HA NPs enhance chemo-immunotherapy against ovarian cancer through multiple integrated mechanisms
